One subsystem of OptFlux repository model iLB1027, a genome-scale metabolic model of an organism that the file does not name: 1 reaction and 1 gene.
The model file names no subsystems; reactions are grouped by the subsystem or pathway that their identifiers have in BiGG, VMH, KEGG or MetaCyc, so a group may be only a fragment of its pathway.

1. hydroxymethylglutaryl-coa lyase, EC 4.1.3.4
   (S)-3-Hydroxy-3-methylglutaryl-CoA -> Acetoacetate + Acetyl-CoA  (mitochondrion)
   Genes: G_308428

Subsystem: Terpenoid backbone biosynthesis